MK-0249
organism not stated, Comparative Toxicogenomics Database, MeSH C574738

MK-0249 binds to protein:
- HRH3 (PMID 21634396)

Interactions in context:
- HRH3 protein results in increased export of MK-0249 (PMID 21634396)
